endoplasmic reticulum to Golgi vesicle-mediated transport (GO:0006888) (partial)
Organism: Schizosaccharomyces pombe
Type: Gene Ontology causal activity model
Gene products: SPCC126.08c, aat1, bet1, bet3, bet5, bgs1, bos1, cat1, cor1, cpy1, emp24, emp43, erp2, erp5, erv14, erv25, erv29, fur4, gas1, ght1, ght2, ght3, ght4, ght5, ght6, ght8, gyp10, inv1, itr1, mam2, map3, mtl2, mug73, nhe1, omh1, omh2, omh3, pho8, pma1, rud3, sar1, sec13, sec16, sec17, sec18, sec22, sec2301, sec24, sec31, sed5, sly1, spo14, ssp120, svp26, sxa1, trk1, trk2, trs20, trs23, trs31, trs33, uso1, yif1, yip1, yip3, yos1, yps1, ypt1

Activities in causal order:
1. COPII receptor activity, enabled by erv14 [sequence orthology: GO_REF:0000024]
   input: pma1; bgs1; mtl2; mam2; map3; trk1; trk2; nhe1; ght1; ght2; ght3; ght4; ght5; ght6; ght8; cat1; fur4; itr1; aat1; mug73
   occurs in: COPII-coated ER to Golgi transport vesicle [GO_REF:0000033]
   part of: endoplasmic reticulum to Golgi vesicle-mediated transport [GO_REF:0000033]
   provides input for step 20 (sec24 cargo adaptor activity)
2. COPII receptor activity, enabled by p24 cargo receptor complex (made of emp24, erp2, erp5, erv25)
   input: gas1; yps1; sxa1; inv1
   occurs in: endoplasmic reticulum exit site
   part of: COPII-coated vesicle cargo loading
   provides input for step 20 (sec24 cargo adaptor activity)
3. COPII receptor activity, enabled by svp26 [biological aspect of ancestor: GO_REF:0000033]
   input: pho8; omh1; omh2; omh3
   occurs in: COPII-coated ER to Golgi transport vesicle [GO_REF:0000033]
   part of: endoplasmic reticulum to Golgi vesicle-mediated transport [GO_REF:0000002, GO_REF:0000033]
   provides input for step 20 (sec24 cargo adaptor activity)
4. COPII receptor activity, enabled by emp43 [mutant phenotype: PMID 41203586]
   occurs in: COPII-coated ER to Golgi transport vesicle [GO_REF:0000033]
   part of: endoplasmic reticulum to Golgi vesicle-mediated transport [GO_REF:0000033]
   provides input for step 20 (sec24 cargo adaptor activity) [biological aspect of ancestor: GO_REF:0000033]
5. COPII receptor activity, enabled by cor1 [author statement supported by traceable reference: PMID 41676957]
   occurs in: COPII-coated ER to Golgi transport vesicle [GO_REF:0000033]
   part of: endoplasmic reticulum to Golgi vesicle-mediated transport [GO_REF:0000033]
   provides input for step 20 (sec24 cargo adaptor activity)
6. COPII receptor activity, enabled by SPCC126.08c [author statement supported by traceable reference: PMID 42454989]
   occurs in: COPII-coated ER to Golgi transport vesicle [GO_REF:0000033]
   part of: endoplasmic reticulum to Golgi vesicle-mediated transport [GO_REF:0000033]
   provides input for step 20 (sec24 cargo adaptor activity)
7. guanyl-nucleotide exchange factor activity, enabled by TRAPPI protein complex (made of bet3, bet5, trs20, trs23, trs31, trs33)
   occurs in: ER to Golgi transport vesicle membrane [GO_REF:0000111]
   part of: endoplasmic reticulum to Golgi vesicle-mediated transport [GO_REF:0000111]
   directly positively regulates (+) step 24 (ypt1 GTPase activity)
8. COPII receptor activity, enabled by ssp120 [mutant phenotype: PMID 41203586]
   occurs in: COPII-coated ER to Golgi transport vesicle [GO_REF:0000111]
   part of: endoplasmic reticulum to Golgi vesicle-mediated transport [PMID 41203586]
   provides input for step 20 (sec24 cargo adaptor activity) [mutant phenotype: PMID 41203586]
9. activity of sly1 [no data found: GO_REF:0000015]
   occurs in: Golgi membrane [GO_REF:0000033]
   part of: endoplasmic reticulum to Golgi vesicle-mediated transport [GO_REF:0000033]
   directly positively regulates (+) step 26 (SNARE complex fusogenic activity) [no data found: GO_REF:0000015]
10. small GTPase binding, enabled by rud3 [biological aspect of ancestor: GO_REF:0000033]
   occurs in: Golgi apparatus [GO_REF:0000033]
   part of: endoplasmic reticulum to Golgi vesicle-mediated transport [GO_REF:0000033]
   is causally upstream of, positive effect (+) step 26 (SNARE complex fusogenic activity) [biological aspect of ancestor: GO_REF:0000033]
11. activity of yos1 [no data found: GO_REF:0000015]
   occurs in: endoplasmic reticulum exit site
   part of: endoplasmic reticulum to Golgi vesicle-mediated transport [GO_REF:0000033]
   is constitutively upstream of step 13 (yip1 activity) [no data found: GO_REF:0000015]
12. activity of yif1 [no data found: GO_REF:0000015]
   occurs in: endoplasmic reticulum exit site
   part of: endoplasmic reticulum to Golgi vesicle-mediated transport [GO_REF:0000002, GO_REF:0000033]
   is constitutively upstream of step 13 (yip1 activity) [no data found: GO_REF:0000015]
13. activity of yip1 [no data found: GO_REF:0000015]
   occurs in: endoplasmic reticulum exit site
   part of: endoplasmic reticulum to Golgi vesicle-mediated transport [GO_REF:0000002, GO_REF:0000033]
   directly negatively regulates (-) step 14 (erv29 COPII receptor activity) [no data found: GO_REF:0000015]
14. COPII receptor activity, enabled by erv29 [sequence orthology: GO_REF:0000024]
   input: cpy1
   occurs in: COPII-coated ER to Golgi transport vesicle [GO_REF:0000024]
   part of: endoplasmic reticulum to Golgi vesicle-mediated transport [GO_REF:0000024]
   provides input for step 20 (sec24 cargo adaptor activity) [sequence orthology: GO_REF:0000024]
15. small GTPase binding, enabled by yip3 [match to sequence model: GO_REF:0000050]
   part of: endoplasmic reticulum to Golgi vesicle-mediated transport [GO_REF:0000024]
   is causally upstream of, negative effect (-) step 16 (sec16 protein-membrane adaptor activity) [author statement supported by traceable reference: PMID 42399612]
16. protein-membrane adaptor activity, enabled by sec16 [biological aspect of ancestor: GO_REF:0000033]
   occurs in: endoplasmic reticulum exit site [GO_REF:0000033]
   part of: COPII vesicle coat assembly [GO_REF:0000024]
   directly positively regulates (+) step 20 (sec24 cargo adaptor activity) [biological aspect of ancestor: GO_REF:0000033]; step 17 (spo14 guanyl-nucleotide exchange factor activity) [biological aspect of ancestor: GO_REF:0000033]
17. guanyl-nucleotide exchange factor activity, enabled by spo14 [author statement supported by traceable reference: PMID 16272747]
   occurs in: endoplasmic reticulum exit site [GO_REF:0000111]
   part of: COPII-coated vesicle budding [GO_REF:0000024]
   directly positively regulates (+) step 18 (sar1 G protein activity) [author statement supported by traceable reference: PMID 16272747]
18. G protein activity, enabled by sar1 (part of COPII vesicle coat) [sequence orthology: GO_REF:0000024]
   occurs in: endoplasmic reticulum exit site [GO_REF:0000033]
   part of: COPII-coated vesicle budding [GO_REF:0000024]
   directly positively regulates (+) step 20 (sec24 cargo adaptor activity) [evidence: GO_REF:0000002]; step 19 (sec2301 molecular adaptor activity) [sequence orthology: GO_REF:0000024]
19. molecular adaptor activity, enabled by sec2301 (part of COPII vesicle coat)
   occurs in: endoplasmic reticulum exit site [GO_REF:0000033]
   part of: COPII-coated vesicle budding [GO_REF:0000024]
   is constitutively upstream of step 30 (sec13 structural molecule activity); step 29 (sec31 structural molecule activity)
20. cargo adaptor activity, enabled by sec24 (part of COPII vesicle coat) [author statement supported by traceable reference: PMID 27855785]
   occurs in: endoplasmic reticulum exit site [PMID 18184749]
   part of: COPII-coated vesicle cargo loading [GO_REF:0000033]
21. GTPase activator activity, enabled by sec2301 (part of COPII vesicle coat) [biological aspect of ancestor: GO_REF:0000033]
   occurs in: ER to Golgi transport vesicle membrane [GO_REF:0000111]
   part of: COPII vesicle uncoating (part of endoplasmic reticulum to Golgi vesicle-mediated transport) [PMID 27432890]
   directly negatively regulates (-) step 22 (sar1 GTPase activity) [biological aspect of ancestor: GO_REF:0000033]
   indirectly negatively regulates (-) step 30 (sec13 structural molecule activity) [biological aspect of ancestor: GO_REF:0000033]; step 29 (sec31 structural molecule activity) [biological aspect of ancestor: GO_REF:0000033]
   is causally upstream of, positive effect (+) step 23 (gyp10 GTPase activator activity) [biological aspect of ancestor: GO_REF:0000033]
22. GTPase activity, enabled by sar1 [biological aspect of ancestor: GO_REF:0000033]
   occurs in: COPII-coated ER to Golgi transport vesicle
   part of: COPII vesicle uncoating [PMID 27432890]
23. GTPase activator activity, enabled by gyp10 [sequence orthology: GO_REF:0000024]
   occurs in: endoplasmic reticulum membrane [GO_REF:0000024]
   part of: endoplasmic reticulum to Golgi vesicle-mediated transport [GO_REF:0000024]
   directly positively regulates (+) step 24 (ypt1 GTPase activity) [sequence orthology: GO_REF:0000024]
24. GTPase activity, enabled by ypt1 [evidence, genetic interaction: GO_REF:0000002, PMID 2328721]
   occurs in: endoplasmic reticulum membrane [GO_REF:0000024]
   part of: endoplasmic reticulum to Golgi vesicle-mediated transport [GO_REF:0000024]
   directly positively regulates (+) step 25 (uso1 activity) [evidence, genetic interaction: GO_REF:0000002, PMID 2328721]
25. activity of uso1 [no data found: GO_REF:0000015]
   occurs in: ER to Golgi transport vesicle membrane [GO_REF:0000033]
   part of: endoplasmic reticulum to Golgi vesicle-mediated transport [GO_REF:0000033]
   is constitutively upstream of step 26 (SNARE complex fusogenic activity) [no data found: GO_REF:0000015]
26. fusogenic activity, enabled by SNARE complex (made of bet1, bos1, sec22, sed5) [curator inference: GO_REF:0000111]
   occurs in: ER to Golgi transport vesicle membrane [GO_REF:0000024]
   part of: vesicle fusion (part of endoplasmic reticulum to Golgi vesicle-mediated transport) [GO_REF:0000111]
   is constitutively upstream of step 27 (sec17 soluble NSF attachment protein activity) [curator inference: GO_REF:0000111]
   provides input for step 28 (sec18 ATP hydrolysis activity) [curator inference: GO_REF:0000111]
27. soluble NSF attachment protein activity, enabled by sec17 [biological aspect of ancestor, sequence orthology: GO_REF:0000024, GO_REF:0000033]
   occurs in: Golgi membrane [GO_REF:0000111]
   part of: SNARE complex disassembly [GO_REF:0000033]
   provides input for step 28 (sec18 ATP hydrolysis activity) [biological aspect of ancestor, sequence orthology: GO_REF:0000024, GO_REF:0000033]
28. ATP hydrolysis activity, enabled by sec18 [biological aspect of ancestor, evidence: GO_REF:0000002, GO_REF:0000033]
   occurs in: Golgi stack [GO_REF:0000024, GO_REF:0000033]
   part of: SNARE complex disassembly (part of endoplasmic reticulum to Golgi vesicle-mediated transport) [GO_REF:0000002]
29. structural molecule activity, enabled by sec31 (part of COPII vesicle coat) [biological aspect of ancestor, sequence orthology: GO_REF:0000024, GO_REF:0000033]
   occurs in: ER to Golgi transport vesicle membrane [GO_REF:0000024]
   part of: COPII-coated vesicle budding [GO_REF:0000111]
   directly positively regulates (+) step 21 (sec2301 GTPase activator activity) [biological aspect of ancestor, sequence orthology: GO_REF:0000024, GO_REF:0000033]
   is constitutively upstream of step 30 (sec13 structural molecule activity)
30. structural molecule activity, enabled by sec13 (part of COPII vesicle coat) [evidence: GO_REF:0000002]
   occurs in: ER to Golgi transport vesicle membrane [GO_REF:0000033]
   part of: COPII-coated vesicle budding [GO_REF:0000111]